erdosteine
Mus musculus, Comparative Toxicogenomics Database, MeSH C048498

Erdosteine results in increased expression of protein:
- Gclc, Gclm, Gss, Hmox1, Sod1 (PMID 26193055)

Interactions in context:
- erdosteine inhibits the reaction [Cisplatin affects the localization of AIFM1 protein] (PMID 26193055)
- erdosteine inhibits the reaction [Cisplatin results in increased expression of BAX protein] (PMID 26193055)
- erdosteine inhibits the reaction [Cisplatin results in increased expression of BBC3 protein] (PMID 26193055)
- erdosteine inhibits the reaction [Cisplatin results in decreased expression of BCL2L1 mRNA] (PMID 26193055)
- erdosteine inhibits the reaction [Cisplatin results in decreased expression of BCL2L1 protein] (PMID 26193055)
- erdosteine inhibits the reaction [Cisplatin results in increased cleavage of CASP3 protein] (PMID 26193055)
- erdosteine inhibits the reaction [Cisplatin affects the localization of CYCS protein] (PMID 26193055)
- erdosteine inhibits the reaction [Cisplatin results in increased phosphorylation of H2AX protein] (PMID 26193055)
- erdosteine inhibits the reaction [Cisplatin results in increased expression of IL1B mRNA] (PMID 26193055)
- erdosteine inhibits the reaction [Cisplatin results in increased expression of IL1B protein] (PMID 26193055)
- erdosteine inhibits the reaction [Cisplatin results in increased expression of IL6 mRNA] (PMID 26193055)
- erdosteine inhibits the reaction [Cisplatin results in increased expression of IL6 protein] (PMID 26193055)
- erdosteine promotes the reaction [Cisplatin results in increased expression of NFE2L2 protein] (PMID 26193055)
- erdosteine inhibits the reaction [Cisplatin results in increased cleavage of PARP1 protein] (PMID 26193055)
- erdosteine inhibits the reaction [Cisplatin results in increased expression of TNF mRNA] (PMID 26193055)
- erdosteine inhibits the reaction [Cisplatin results in increased expression of TNF protein] (PMID 26193055)
- erdosteine inhibits the reaction [Cisplatin affects the localization of TRP53 protein modified form] (PMID 26193055)
- erdosteine inhibits the reaction [Cisplatin results in increased phosphorylation of TRP53 protein] (PMID 26193055)

Effects on cell and tissue processes:
- erdosteine results in increased activation of protein kinase B activity, in Organ of Corti, Epithelial Cells, Cell Line (PMID 26193055)
- erdosteine inhibits the reaction [Cisplatin results in increased negative regulation of mitotic cell cycle], in Organ of Corti, Epithelial Cells, Cell Line (PMID 26193055)
- erdosteine inhibits the reaction [Cisplatin results in increased positive regulation of apoptotic DNA fragmentation], in Organ of Corti, Epithelial Cells, Cell Line (PMID 26193055)
- 2-(4-morpholinyl)-8-phenyl-4H-1-benzopyran-4-one inhibits the reaction [erdosteine inhibits the reaction [Cisplatin results in increased positive regulation of cell death]], in Organ of Corti, Epithelial Cells, Cell Line (PMID 26193055)
- Akt-I-1,2 compound inhibits the reaction [erdosteine inhibits the reaction [Cisplatin results in increased positive regulation of cell death]], in Organ of Corti, Epithelial Cells, Cell Line (PMID 26193055)
- NFE2L2 promotes the reaction [erdosteine inhibits the reaction [Cisplatin results in increased positive regulation of cell death]], in Organ of Corti, Epithelial Cells, Cell Line (PMID 26193055)
- erdosteine results in increased positive regulation of phosphatidylinositol 3-kinase signaling, in Organ of Corti, Epithelial Cells, Cell Line (PMID 26193055)
- erdosteine inhibits the reaction [Cisplatin results in increased positive regulation of reactive oxygen species biosynthetic process], in Organ of Corti, Epithelial Cells, Cell Line (PMID 26193055)
- erdosteine inhibits the reaction [Cisplatin results in increased reactive nitrogen species metabolic process], in Organ of Corti, Epithelial Cells, Cell Line (PMID 26193055)
- erdosteine inhibits the reaction [[Cisplatin results in increased reactive nitrogen species metabolic process] which results in increased abundance of Reactive Nitrogen Species], in Organ of Corti, Epithelial Cells, Cell Line (PMID 26193055)
